formaldehyde oxidation I

Organisms with evidence: Thermococcus kodakarensis KOD1, Arabidopsis thaliana, Escherichia coli str. K-12 substr. MG1655, Saccharomyces cerevisiae, Spinacia oleracea, Bifidobacterium bifidum, Sulfurisphaera tokodaii, Limosilactobacillus fermentum, Lactococcus lactis, Homo sapiens, Mycoplasmoides pneumoniae M129, Giardia duodenalis, Pyrococcus furiosus, Thermotoga maritima, Mycobacterium tuberculosis H37Rv, Methylobacillus flagellatus, Leuconostoc mesenteroides, Leuconostoc lactis
Source: MetaCyc

Reactions in order:
1. hexulose 6-phosphate <=> β-D-fructofuranose 6-phosphate (EC 5.3.1.27; R12-RXN)
   enzyme: 6-phospho-3-hexuloisomerase, encoded by rmpB
   enzyme: 6-phospho-3-hexuloisomerase [Thermococcus kodakarensis], encoded by hps-phi (Q5JD63)
   follows step 6
2. β-D-fructofuranose 6-phosphate <=> α-D-glucose 6-phosphate (EC 5.3.1.9; PGLUCISOM-RXN)
   enzyme: phosphoglucose isomerase [Arabidopsis thaliana], encoded by PGI1 (At4g24620); located in plastid
   enzyme: glucose-6-phosphate isomerase [Escherichia coli], encoded by pgi (b4025); inhibited by phosphoenolpyruvate (competitive), D-gluconate 6-phosphate; located in cytosol
   enzyme: phosphohexose isomerase, gene not recorded; inhibited by Hg2+, Ni2+, Sr2+, Zn2+, Cd2+, D-gluconate 6-phosphate (competitive), D-ribulose 5-phosphate (competitive), D-ribose 5-phosphate (competitive)
   enzyme: glucose-6-phosphate isomerase [Saccharomyces cerevisiae], encoded by PGI1 (YBR196C)
   enzyme: glucose-6-phosphate isomerase, gene not recorded (protein cytosolic glucose-6-phosphate isomerase)
   enzyme: glucose-6-phosphate isomerase [Spinacia oleracea], encoded by GPIS; located in cytoplasm
   enzyme: glucose-6-phosphate isomerase [Bifidobacterium bifidum], encoded by pgi
   enzyme: glucose-6-phosphate isomerase [Sulfolobus tokodaii], encoded by ST0242 (STK_02420)
   enzyme: glucose-6-phosphate isomerase [Lactobacillus fermentum], encoded by fruI (Q83XM3)
   enzyme: glucose-6-phosphate isomerase [Lactococcus lactis], encoded by pgi (LL2168)
   enzyme: glucose-6-phosphate isomerase [Homo sapiens], encoded by GPI (P06744)
   enzyme: glucose-6-phosphate isomerase [Mycoplasma pneumoniae], encoded by pgi (MPN_250); located in cytosol
   enzyme: glucose-6-phosphate isomerase [Giardia intestinalis], encoded by GL50803_9115 (E2RTY6)
   enzyme: glucose-6-phosphate isomerase [Pyrococcus furiosus], encoded by pgiA (PF0196)
   enzyme: glucose-6-phosphate isomerase [Thermotoga maritima], encoded by pgi (TM_1385)
   enzyme: glucose-6-phosphate isomerase [Mycobacterium tuberculosis], encoded by pgi (Rv0946c); located in inner membrane (sensu Actinobacteria), cytosol
3. D-glucopyranose 6-phosphate + NADP+ => 6-phospho D-glucono-1,5-lactone + NADPH + H+ (EC 1.1.1.49; GLU6PDEHYDROG-RXN)
   enzyme: glucose-6-phosphate dehydrogenase [Methylobacillus flagellatus], encoded by zwf (Q9L9P7); inhibited by ATP, D-ribulose 5-phosphate
   enzyme: glucose-6-phosphate dehydrogenase [Saccharomyces cerevisiae], encoded by ZWF1 (YNL241C)
   enzyme: NADP+-dependent glucose-6-phosphate dehydrogenase [Escherichia coli], encoded by zwf (b1852); inhibited by NADPH (competitive); located in cytosol
   enzyme: glucose-6-phosphate 1-dehydrogenase [Leuconostoc mesenteroides], encoded by zwf (P11411); inhibited by pyridoxal 5'-phosphate (competitive), 1-fluoro-2,4-dinitrobenzene
   enzyme: glucose-6-phosphate 1-dehydrogenase [Homo sapiens], encoded by G6PD (P11413)
4. 6-phospho D-glucono-1,5-lactone + H2O => H+ + D-gluconate 6-phosphate (EC 3.1.1.31; 6PGLUCONOLACT-RXN)
   enzyme: 6-phosphogluconolactonase [Homo sapiens], encoded by H6PD (O95479); located in endoplasmic reticulum
   enzyme: 6-phosphogluconolactonase, gene not recorded
   enzyme: 6-phosphogluconolactonase [Homo sapiens], encoded by PGLS (O95336)
   enzyme: 6-phosphogluconolactonase [Escherichia coli], encoded by pgl (b0767); located in cytosol
   enzyme: 6-phosphogluconolactonase [Arabidopsis thaliana], encoded by AT5G24400; located in peroxisome, chloroplast
5. D-gluconate 6-phosphate + NAD+ => D-ribulose 5-phosphate + CO2 + NADH (EC 1.1.1.343; RXN-3341)
   enzyme: 6-phosphogluconate dehydrogenase, gene not recorded (protein 6-phosphogluconate dehydrogenase subunit); inhibited by β-D-fructose 1,6-bisphosphate (competitive), D-erythrose 4-phosphate (competitive)
   enzyme: NAD+-dependent 6-phosphogluconate dehydrogenase, gene not recorded (protein 6-phophogluconate dehydrogenase subunit)
   enzyme: NAD+-dependent 6-phosphogluconate dehydrogenase [Methylobacillus flagellatus], encoded by gndA
   enzyme: NAD+-dependent 6-phosphogluconate dehydrogenase [Leuconostoc lactis], encoded by gnd
6. D-ribulose 5-phosphate + formaldehyde <=> hexulose 6-phosphate (EC 4.1.2.43; R10-RXN)
   enzyme: 3-hexulose-6-phosphate formaldehyde lyase [Thermococcus kodakarensis], encoded by hps-phi (Q5JD63)
   enzyme: hexulose-6-phosphate synthase, gene not recorded (protein hexulose-6-phosphate synthase subunit); cofactors: Mg2+; inhibited by glycolaldehyde (competitive), EDTA (competitive), Cu2+ (competitive), Hg2+ (competitive), Pb2+ (competitive)
   enzyme: hexulose-6-phosphate synthase, encoded by rmpA, hps
   enzyme: hexulose-6-phosphate synthase, gene not recorded (protein hexulose-6-phosphate synthase subunit); cofactors: Mn2+, Mg2+; inhibited by tiron, EDTA (competitive), o-phenanthroline

Genes (21): hps-phi, rmpB, PGI1, pgi, GPIS, ST0242, fruI, GPI, GL50803_9115, pgiA, zwf, ZWF1, G6PD, H6PD, PGLS, pgl, AT5G24400, gndA, gnd, rmpA, hps

Identifier: RUMP-PWY
Synonyms: dissimilatory RUMP cycle
Pathway class: Generation of Precursor Metabolites and Energy; Formaldehyde Oxidation
Expected taxonomic range: Bacteria
Key reactions: hexulose-6-phosphate synthase; 6-phospho-3-hexuloisomerase
